Organism: Homo sapiens
Source: miRTarBase
Content: experimentally tested microRNA to target interactions; genes are those of the organism named

Weak evidence from HITS-CLIP, PMID 19536157 (3):
- AFF1 (ALF transcription elongation factor 1)
- CKS2 (CDC28 protein kinase regulatory subunit 2)
- LRP10 (LDL receptor related protein 10)

Weak evidence from HITS-CLIP, PMID 23313552 (4):
RTN3, HFE, SLC16A9, AVL9

Weak evidence from HITS-CLIP, PMID 23824327 (12):
- ABCC9 (ATP binding cassette subfamily C member 9)
- BICC1 (BicC family RNA binding protein 1)
- CPSF6 (cleavage and polyadenylation specific factor 6)
- CUL4B (cullin 4B)
- GRIK4 (glutamate ionotropic receptor kainate type subunit 4)
- HAS2 (hyaluronan synthase 2)
- IGF1R (insulin like growth factor 1 receptor)
- PBX2P1 (PBX homeobox 2 pseudogene 1)
- RPP40 (ribonuclease P/MRP subunit p40)
- SLCO5A1 (solute carrier organic anion transporter family member 5A1)
- SMAD5 (SMAD family member 5)
- ZWINT (ZW10 interacting kinetochore protein)

Weak evidence from HITS-CLIP, PMID 27418678 (1):
- CDH6 (cadherin 6)

Weak evidence from PAR-CLIP, PMID 20371350 (5):
BTG3 SLC30A7 TET3 PTGES3L TXNIP

Weak evidence from PAR-CLIP, PMID 21572407 (6):
- CTTNBP2NL (CTTNBP2 N-terminal like)
- ZNF275 (zinc finger protein 275)
- TNRC6B (trinucleotide repeat containing adaptor 6B)
- FYCO1 (FYVE and coiled-coil domain autophagy adaptor 1)
- PLPP3 (phospholipid phosphatase 3)
- MMS22L (MMS22 like, DNA repair protein)

Weak evidence from PAR-CLIP, PMID 22012620 (7):
CXCL11, FGF5, KRTAP13-2, PRKD3, SLC12A7, TAFA3, TSTD2

Weak evidence from PAR-CLIP, PMID 22100165 (12):
AKR7A2, ZNF623, CLPX, MED21, BDP1, TMCC3, HLA-DOA, LAMA2, NUTM2E, GJB1, TRIM59, CRPPA

Weak evidence from PAR-CLIP, PMID 22291592 (4):
DGAT2, GCM2, INO80D, SLC46A1

Weak evidence from PAR-CLIP, PMID 23446348 (6):
- MAP3K2 (mitogen-activated protein kinase kinase kinase 2)
- SMARCA5 (SNF2 related chromatin remodeling ATPase 5)
- ARHGAP42 (Rho GTPase activating protein 42)
- GLUL (glutamate-ammonia ligase)
- HNRNPC (heterogeneous nuclear ribonucleoprotein C)
- FTH1 (ferritin heavy chain 1)

Weak evidence from PAR-CLIP, PMID 23592263 (10):
MORF4L2, PITHD1, HOXA3, SNRNP27, MLLT10, TAOK1, B4GALT1, ABL1, ZFHX3, SCD

Weak evidence from PAR-CLIP, PMID 23708386 (1):
GFER

Weak evidence from PAR-CLIP, PMID 24398324 (2):
TSKU, VAV3

Weak evidence from PAR-CLIP, PMID 26701625 (8):
- BZW1 (basic leucine zipper and W2 domains 1)
- CACNA1H (calcium voltage-gated channel subunit alpha1 H)
- COX6C (cytochrome c oxidase subunit 6C)
- GNAQ (G protein subunit alpha q)
- KIAA0513 (KIAA0513)
- MIER1 (MIER1 transcriptional regulator)
- NCLN (nicalin)
- SLIT3 (slit guidance ligand 3)

Weak evidence from PAR-CLIP, PMID 27292025 (3):
- GMNN (geminin DNA replication inhibitor)
- MRPS23 (mitochondrial ribosomal protein S23)
- TPRG1L (tumor protein p63 regulated 1 like)

microRNA: hsa-miR-4511
